UMP biosynthesis via salvage pathway in Escherichia coli (strain ATCC 8739 / DSM 1576 / NBRC 3972 / NCIMB 8545 / WDCM 00012 / Crooks)

Class: Pyrimidine metabolism

Sub-pathway: UMP from uracil
Step 1 of 1: Uracil phosphoribosyltransferase, gene upp (EcolC_1178), UniProt B1IWG2, EC 2.4.2.9
  UMP + diphosphate = 5-phospho-alpha-D-ribose 1-diphosphate + uracil [RHEA:13017]
  Cofactors: Mg(2+)
  Regulation: Allosterically activated by GTP.
  Evidence for the pathway: by sequence model
